Reaction: gamma-L-glutamyl-(S)-methyl-L-cysteine + H2O = S-methyl-L-cysteine + L-glutamate
Mass and charge balanced.
Compounds:
- gamma-L-glutamyl-(S)-methyl-L-cysteine (MNXM125851; metacycM:CPD-17447), C9H15N2O5S, charge -1, SMILES CSC[C@H](NC(=O)CC[C@H]([NH3+])C(=O)[O-])C(=O)[O-]
- H2O (WATER; mnx:WATER), H2O, charge 0, SMILES [H]O[H]
- S-methyl-L-cysteine (MNXM1372308; chebi:133545), C4H9NO2S, charge 0, SMILES CSC[C@H]([NH3+])C(=O)[O-]
- L-glutamate (MNXM741173; chebi:29985), C5H8NO4, charge -1, SMILES [NH3+][C@@H](CCC(=O)[O-])C(=O)[O-]

The same reaction in each source database:
- MetaCyc: gamma-L-glutamyl-(S)-methyl-L-cysteine + H2O => L-glutamate + S-methyl-L-cysteine
- ModelSEED: H2O + gamma-L-glutamyl-(S)-methyl-L-cysteine = L-Glutamate + Cysteine, S-methyl-

Names: glutamyl aminopeptidase
EC numbers: 3.4.11.7 (glutamyl aminopeptidase)
Source identifiers: MetaCyc RXN-16201, ModelSEED rxn48510
MetaNetX MNXR119938
